Reaction: tetrahydroxoborate (MNXM22024) + (2S,4S)-2-methyl-2,3,3,4-tetrahydroxytetrahydrofuran (MNXM9412) = autoinducer-2 (MNXM40472) + 2 H2O (WATER)
Mass and charge balanced.
Compounds:
- tetrahydroxoborate (MNXM22024; chebi:41132), H4BO4, charge -1, SMILES [H]O[B-](O[H])(O[H])O[H]
- (2S,4S)-2-methyl-2,3,3,4-tetrahydroxytetrahydrofuran (MNXM9412; metacycM:CPD-10776), C5H10O5, charge 0, SMILES C[C@]1(O)OC[C@H](O)C1(O)O
- autoinducer-2 (MNXM40472; chebi:40646), C5H10BO7, charge -1, SMILES C[C@]12OC[C@H](O)[C@@]1(O)O[B-](O)(O)O2
- H2O (WATER; mnx:WATER), H2O, charge 0, SMILES [H]O[H]

The same reaction in each source database:
- MetaCyc: (2S,4S)-2-methyl-2,3,3,4-tetrahydroxytetrahydrofuran + tetrahydroxoborate => (2S,4S)-2-methyl-2,3,3,4-tetrahydroxytetrahydrofuran-borate + 2 H2O
- ModelSEED: (2S,4S)-2-methyl-2,3,3,4-tetrahydroxytetrahydrofuran + tetrahydroxoborate = 2 H2O + AI-2

Names: RXN-10019.c

Source identifiers: MetaCyc RXN-10019, ModelSEED rxn20810
MetaNetX MNXR116274
